Kinetic measurements of one enzymatic reaction
Serratia marcescens: beta-lactamase (EC 3.5.2.6), ampC (P18539). Source: Properties of a class C beta-lactamase from Serratia marcescens (PMID 3548700).
  forward direction; rate law Michaelis-Menten; pH 8.2, 30 °C; Km(Cephazoline) 0.00054 ± 4.5e-05 M, concentration(Cephazoline) 0.0002 M, kcat 1300 ± 100 s^-1, kcat/Km(Cephazoline) 2.4e+06 M^-1 s^-1

Reaction: H2O + Cephazoline <-> Substituted beta-amino acid (SABIO-RK)